RIOK3: pathway-derived functional interactions
Reactome functional interaction network. Organism: Homo sapiens.

RIOK3 is acted on by [activation, shared input] CSNK1D, CSNK1E.
RIOK3 is acted on by [activation] BUD23.
RIOK3 is acted on by [catalysis, shared input] NOB1.
RIOK3 is functionally linked, without direction, to [shared input] BYSL, FAU, LTV1, PNO1, RIOK1, RIOK2, RPP14, RPP21, RPP25, RPP30, RPP38, RPP40, RPS10, RPS11, RPS12, RPS13, RPS14, RPS15, RPS15A, RPS16, RPS17, RPS18, RPS19, RPS2, RPS20, RPS21, RPS23, RPS24, RPS25, RPS26, RPS27, RPS27A, RPS28, RPS29, RPS3, RPS3A, RPS4X, RPS4Y1, RPS5, RPS6, RPS7, RPS8, RPS9, RPSA, TSR1.